solute carrier family 35, member F5
KEGG ortholog K15289
Symbol: SLC35F5

## Functional classification
KEGG Orthology (KO) > Brite Hierarchies > Protein families: signaling and cellular processes > Transporters
Transporters > Solute carrier family (SLC) > SLC35: Nucleoside-sugar transporter

## Genes in model organisms
Homo sapiens (human): SLC35F5
Mus musculus (house mouse): Slc35f5
Drosophila melanogaster (fruit fly): CG8195
Caenorhabditis elegans (nematode): B0041.5
Saccharomyces cerevisiae (budding yeast): THI74, YML018C
Arabidopsis thaliana (thale cress): AT3G07080, AT4G32140
Rattus norvegicus (rat): Slc35f5
Schizosaccharomyces pombe (fission yeast): SPOM_SPBC405.03C
Oryza sativa japonica (Japanese rice): 4337195, 4341862

## Cross-references
TC: 2.A.7.24.1 2.A.7.24.4 2.A.7.24.6

## References
Mojzita D and Hohmann S. Pdc2 coordinates expression of the THI regulon in the yeast Saccharomyces cerevisiae. Mol Genet Genomics 276:147-61 (2006) doi:10.1007/s00438-006-0130-z
